Pathway: AMP biosynthesis via salvage pathway
Organism: Pediococcus pentosaceus (strain ATCC 25745 / CCUG 21536 / LMG 10740 / 183-1w)

Class: Purine metabolism

Sub-pathway: AMP from adenine
Step 1 of 1: Adenine phosphoribosyltransferase, gene apt (PEPE_1129), UniProt Q03F39, EC 2.4.2.7
  AMP + diphosphate = 5-phospho-alpha-D-ribose 1-diphosphate + adenine [RHEA:16609]
  Location: Cytoplasm
  Evidence for the pathway: by sequence model
